Mogroside V Alleviates Lipopolysaccharide-Induced Neuroinflammation via Inhibition of TLR4-MyD88 and Activation of AKT/AMPK-Nrf2 Signaling Pathway
Mogroside V Alleviates Lipopolysaccharide-Induced Neuroinflammation via Inhibition of TLR4-MyD88 and Activation of AKT/AMPK-Nrf2 Signaling Pathway. Yuanyuan Liu, et al. Evid Based Complement Alternat Med. 2021;2021:5521519. PMC8105091, F9

The scheme of mechanisms involved in the antineuroinflammatory effects of Mog in LPS-induced BV-2 cells.

Candidate Homo sapiens genes, from OCR of the figure and alias matching: TLR4, MYD88, GCLC, GCLM
Candidate Mus musculus genes, from OCR of the figure and alias matching: Tlr4, Myd88, Gclc, Gclm
